GCG
Organism: Homo sapiens
Protein name: Pro-glucagon

Receptors in cell-cell communication lists:
GCGR (Glucagon receptor): listed by Baccin 2019 (via LIANA), CellCall (via LIANA), CellChatDB (via LIANA), CellChatDB v2, CellPhoneDB (via LIANA), CellPhoneDB v5, CellTalkDB, Cellinker (via LIANA), ConnectomeDB2025, Guide to Pharmacology (via LIANA), HPMR (via LIANA), LIANA consensus, LRdb, NicheNet v1, NicheNet v2, OmniPath ligrecextra, Pavlicev 2017, Qiao 2014, Ramilowski 2015, connectomeDB2020, iTALK; GCG signalling; secreted signaling; KEGG: hsa04080; Signaling by Pro-glucagon precursor; ligand-receptor; secreted ligand; literature supported; stimulation; PMID 12529935, 4305077, 8382034, 23863937, 32193322, 22863277
GLP2R (Glucagon-like peptide 2 receptor): listed by Baccin 2019 (via LIANA), CellChatDB (via LIANA), CellChatDB v2, CellPhoneDB (via LIANA), CellPhoneDB v5, CellTalkDB, Cellinker (via LIANA), ConnectomeDB2025, EMBRACE (via LIANA), Guide to Pharmacology (via LIANA), HPMR (via LIANA), LIANA consensus, LRdb, NicheNet v1, NicheNet v2, OmniPath ligrecextra, Pavlicev 2017, Qiao 2014, Ramilowski 2015, connectomeDB2020, iTALK; GCG signalling; secreted signaling; KEGG: hsa04080; Signaling by Pro-glucagon precursor; ligand-receptor; secreted ligand; literature supported; stimulation; PMID 9990065, 11738243, 24990862, 33239759
GLP1R (Glucagon-like peptide 1 receptor): listed by Baccin 2019 (via LIANA), CellCall (via LIANA), CellChatDB (via LIANA), CellChatDB v2, CellPhoneDB v5, CellTalkDB, Cellinker (via LIANA), ConnectomeDB2025, Guide to Pharmacology (via LIANA), HPMR (via LIANA), LIANA consensus, LRdb, NicheNet v1, NicheNet v2, OmniPath ligrecextra, Pavlicev 2017, Qiao 2014, Ramilowski 2015, connectomeDB2020, iTALK; GCG signalling; secreted signaling; KEGG: hsa04080; Signaling by Pro-glucagon precursor; ligand-receptor; secreted ligand; literature supported; stimulation; PMID 11116211, 8404634, 7937318, 15528268, 26308095, 33027691, 34145245, 32690941, 19861722, 29877701, 18248821
GIPR (Gastric inhibitory polypeptide receptor): listed by CellCall (via LIANA), CellChatDB (via LIANA), CellChatDB v2, LIANA consensus, NicheNet v1, NicheNet v2, OmniPath ligrecextra, Qiao 2014; GIPR signalling; secreted signaling; KEGG: hsa04080; predicted; PMID 17715056
ADCYAP1R1 (Pituitary adenylate cyclase-activating polypeptide type I receptor): listed by CellCall (via LIANA), CellTalkDB, LIANA consensus, LRdb, NicheNet v1, OmniPath ligrecextra; predicted; stimulation; PMID 32196115
TSHR (Thyrotropin receptor): listed by CellCall (via LIANA), CellTalkDB, LIANA consensus, LRdb, NicheNet v1, OmniPath ligrecextra; predicted; PMID 32196115
ADRB2 (Beta-2 adrenergic receptor): listed by CellTalkDB, LIANA consensus, LRdb, NicheNet v1, OmniPath ligrecextra; predicted; PMID 32196115
ADRB3 (Beta-3 adrenergic receptor): listed by CellTalkDB, LIANA consensus, LRdb, NicheNet v1, OmniPath ligrecextra; predicted; PMID 32196115
DPP4 (Dipeptidyl peptidase 4): listed by CellPhoneDB (via LIANA), CellTalkDB, Cellinker (via LIANA), LIANA consensus, NicheNet v2; PMID 16517403
GPR20 (G protein-coupled receptor 20): listed by CellTalkDB, LIANA consensus, LRdb, NicheNet v1, OmniPath ligrecextra; predicted; PMID 32196115
GPR84 (G protein-coupled receptor 84): listed by CellTalkDB, LIANA consensus, LRdb, NicheNet v1, OmniPath ligrecextra; predicted; PMID 32196115
PTH1R (Parathyroid hormone/parathyroid hormone-related peptide receptor): listed by CellTalkDB, LIANA consensus, LRdb, NicheNet v1, OmniPath ligrecextra; predicted; PMID 32196115
RAMP2 (Receptor activity-modifying protein 2): listed by CellTalkDB, LIANA consensus, LRdb, NicheNet v1, OmniPath ligrecextra; predicted; PMID 32196115
RAMP3 (Receptor activity-modifying protein 3): listed by CellTalkDB, LIANA consensus, LRdb, NicheNet v1, OmniPath ligrecextra; predicted; PMID 19886671
VIPR1 (Vasoactive intestinal polypeptide receptor 1): listed by CellTalkDB, LIANA consensus, LRdb, NicheNet v1, OmniPath ligrecextra; predicted; PMID 32196115
FAP (Prolyl endopeptidase FAP): listed by Cellinker (via LIANA), LIANA consensus
ADORA2A (Adenosine receptor A2a): listed by NicheNet v1; predicted
ADORA2B (Adenosine receptor A2b): listed by NicheNet v1; predicted
ADRA1A (Alpha-1A adrenergic receptor): listed by NicheNet v1; predicted
ADRA1B (Alpha-1B adrenergic receptor): listed by NicheNet v1; predicted
ADRA1D (Alpha-1D adrenergic receptor): listed by NicheNet v1; predicted
ADRB1 (Beta-1 adrenergic receptor): listed by NicheNet v1; predicted
AGTR1 (Type-1 angiotensin II receptor): listed by NicheNet v1; predicted
AVPR1A (Vasopressin V1a receptor): listed by NicheNet v1; predicted
AVPR1B (Vasopressin V1b receptor): listed by NicheNet v1; predicted
AVPR2 (Vasopressin V2 receptor): listed by NicheNet v1; predicted
BDKRB1 (B1 bradykinin receptor): listed by NicheNet v1; predicted
BDKRB2 (B2 bradykinin receptor): listed by NicheNet v1; predicted
CALCR (Calcitonin receptor): listed by NicheNet v1; predicted
CALCRL (Calcitonin gene-related peptide type 1 receptor): listed by NicheNet v1; predicted
CASR (Extracellular calcium-sensing receptor): listed by NicheNet v1; predicted
CCKAR (Cholecystokinin receptor type A): listed by NicheNet v1; predicted
CCKBR (Gastrin/cholecystokinin type B receptor): listed by NicheNet v1; predicted
CHRM1 (Muscarinic acetylcholine receptor M1): listed by NicheNet v1; predicted
CHRM3 (Muscarinic acetylcholine receptor M3): listed by NicheNet v1; predicted
CHRM5 (Muscarinic acetylcholine receptor M5): listed by NicheNet v1; predicted
CRHR1 (Corticotropin-releasing hormone receptor 1): listed by NicheNet v1; predicted
CRHR2 (Corticotropin-releasing hormone receptor 2): listed by NicheNet v1; predicted
CYSLTR1 (Cysteinyl leukotriene receptor 1): listed by NicheNet v1; predicted
CYSLTR2 (Cysteinyl leukotriene receptor 2): listed by NicheNet v1; predicted
DRD1 (Dopamine receptor D1): listed by NicheNet v1; predicted
DRD5 (Dopamine receptor D5): listed by NicheNet v1; predicted
EDNRA (Endothelin-1 receptor): listed by NicheNet v1; predicted
EDNRB (Endothelin receptor type B): listed by NicheNet v1; predicted
F2R (Proteinase-activated receptor 1): listed by NicheNet v1; predicted
F2RL1 (Proteinase-activated receptor 2): listed by NicheNet v1; predicted
F2RL2 (Proteinase-activated receptor 3): listed by NicheNet v1; predicted
F2RL3 (Proteinase-activated receptor 4): listed by NicheNet v1; predicted
FFAR1 (Free fatty acid receptor 1): listed by NicheNet v1; predicted
FFAR2 (Free fatty acid receptor 2): listed by NicheNet v1; predicted
FFAR3 (Free fatty acid receptor 3): listed by NicheNet v1; predicted
FPR2 (N-formyl peptide receptor 2): listed by NicheNet v1; predicted
FSHR (Follicle-stimulating hormone receptor): listed by NicheNet v1; predicted
GHRHR (Growth hormone-releasing hormone receptor): listed by NicheNet v1; predicted
GHSR (Growth hormone secretagogue receptor type 1): listed by NicheNet v1; predicted
GNRHR (Gonadotropin-releasing hormone receptor): listed by NicheNet v1; predicted
GPBAR1 (G protein-coupled bile acid receptor 1): listed by NicheNet v1; predicted
GPR132 (Probable G protein-coupled receptor 132): listed by NicheNet v1; predicted
GPR15 (G protein-coupled receptor 15): listed by NicheNet v1; predicted
GPR150 (Probable G protein-coupled receptor 150): listed by NicheNet v1; predicted
GPR17 (Uracil nucleotide/cysteinyl leukotriene receptor): listed by NicheNet v1; predicted
GPR176 (G protein-coupled receptor 176): listed by NicheNet v1; predicted
GPR25 (C-X-C chemokine receptor GPR25): listed by NicheNet v1; predicted
GPR27 (Probable G protein-coupled receptor 27): listed by NicheNet v1; predicted
GPR4 (G protein-coupled receptor 4): listed by NicheNet v1; predicted
GPR45 (Probable G protein-coupled receptor 45): listed by NicheNet v1; predicted
GPR65 (G protein-coupled receptor 65): listed by NicheNet v1; predicted
GPR68 (G protein-coupled receptor 68): listed by NicheNet v1; predicted
GPR83 (G protein-coupled receptor 83): listed by NicheNet v1; predicted
GPRC6A (G protein-coupled receptor family C group 6 member A): listed by NicheNet v1; predicted
GRM1 (Metabotropic glutamate receptor 1): listed by NicheNet v1; predicted
GRM5 (Metabotropic glutamate receptor 5): listed by NicheNet v1; predicted
GRPR (Gastrin-releasing peptide receptor): listed by NicheNet v1; predicted
HCRTR1 (Orexin/Hypocretin receptor type 1): listed by NicheNet v1; predicted
HCRTR2 (Orexin receptor type 2): listed by NicheNet v1; predicted
HRH1 (Histamine H1 receptor): listed by NicheNet v1; predicted
HRH2 (Histamine H2 receptor): listed by NicheNet v1; predicted
HTR2A (5-hydroxytryptamine receptor 2A): listed by NicheNet v1; predicted
HTR2B (5-hydroxytryptamine receptor 2B): listed by NicheNet v1; predicted
HTR2C (5-hydroxytryptamine receptor 2C): listed by NicheNet v1; predicted
HTR4 (5-hydroxytryptamine receptor 4): listed by NicheNet v1; predicted
HTR6 (5-hydroxytryptamine receptor 6): listed by NicheNet v1; predicted
HTR7 (5-hydroxytryptamine receptor 7): listed by NicheNet v1; predicted
KISS1R (KiSS-1 receptor): listed by NicheNet v1; predicted
LHCGR (Lutropin-choriogonadotropic hormone receptor): listed by NicheNet v1; predicted
LPAR1 (Lysophosphatidic acid receptor 1): listed by NicheNet v1; predicted
LPAR2 (Lysophosphatidic acid receptor 2): listed by NicheNet v1; predicted
LPAR3 (Lysophosphatidic acid receptor 3): listed by NicheNet v1; predicted
LPAR4 (Lysophosphatidic acid receptor 4): listed by NicheNet v1; predicted
LPAR5 (Lysophosphatidic acid receptor 5): listed by NicheNet v1; predicted
LPAR6 (Lysophosphatidic acid receptor 6): listed by NicheNet v1; predicted
LTB4R (Leukotriene B4 receptor 1): listed by NicheNet v1; predicted
LTB4R2 (Leukotriene B4 receptor 2): listed by NicheNet v1; predicted
MC1R (Melanocyte-stimulating hormone receptor): listed by NicheNet v1; predicted
MC2R (Adrenocorticotropic hormone receptor): listed by NicheNet v1; predicted
MC3R (Melanocortin receptor 3): listed by NicheNet v1; predicted
MC4R (Melanocortin receptor 4): listed by NicheNet v1; predicted
MC5R (Melanocortin receptor 5): listed by NicheNet v1; predicted
MCHR1 (Melanin-concentrating hormone receptor 1): listed by NicheNet v1; predicted
NMBR (Neuromedin-B receptor): listed by NicheNet v1; predicted
NMUR1 (Neuromedin-U receptor 1): listed by NicheNet v1; predicted
NMUR2 (Neuromedin-U receptor 2): listed by NicheNet v1; predicted
NPFFR1 (Neuropeptide FF receptor 1): listed by NicheNet v1; predicted
NPFFR2 (Neuropeptide FF receptor 2): listed by NicheNet v1; predicted
NPSR1 (Neuropeptide S receptor): listed by NicheNet v1; predicted
NTSR1 (Neurotensin receptor type 1): listed by NicheNet v1; predicted
NTSR2 (Neurotensin receptor type 2): listed by NicheNet v1; predicted
OPN4 (Melanopsin): listed by NicheNet v1; predicted
OXTR (Oxytocin receptor): listed by NicheNet v1; predicted
P2RY1 (P2Y purinoceptor 1): listed by NicheNet v1; predicted
P2RY10 (Putative P2Y purinoceptor 10): listed by NicheNet v1; predicted
P2RY2 (P2Y purinoceptor 2): listed by NicheNet v1; predicted
P2RY6 (P2Y purinoceptor 6): listed by NicheNet v1; predicted
PROKR1 (Prokineticin receptor 1): listed by NicheNet v1; predicted
PROKR2 (Prokineticin receptor 2): listed by NicheNet v1; predicted
PTAFR (Platelet-activating factor receptor): listed by NicheNet v1; predicted
PTGDR (Prostaglandin D2 receptor): listed by NicheNet v1; predicted
PTGER1 (Prostaglandin E2 receptor EP1 subtype): listed by NicheNet v1; predicted
PTGER2 (Prostaglandin E2 receptor EP2 subtype): listed by NicheNet v1; predicted
PTGER4 (Prostaglandin E2 receptor EP4 subtype): listed by NicheNet v1; predicted
PTGFR (Prostaglandin F2-alpha receptor): listed by NicheNet v1; predicted
PTGIR (Prostacyclin receptor): listed by NicheNet v1; predicted
PTH2R (Parathyroid hormone 2 receptor): listed by NicheNet v1; predicted
QRFPR (Pyroglutamylated RF-amide peptide receptor): listed by NicheNet v1; predicted
RAMP1 (Receptor activity-modifying protein 1): listed by NicheNet v1; predicted
RXFP1 (Relaxin receptor 1): listed by NicheNet v1; predicted
RXFP2 (Relaxin receptor 2): listed by NicheNet v1; predicted
SCTR (Secretin receptor): listed by NicheNet v1; predicted
TAAR1 (Trace amine-associated receptor 1): listed by NicheNet v1; predicted
TACR1 (Substance-P receptor): listed by NicheNet v1; predicted
TACR2 (Substance-K receptor): listed by NicheNet v1; predicted
TACR3 (Neuromedin-K receptor): listed by NicheNet v1; predicted
TBXA2R (Thromboxane A2 receptor): listed by NicheNet v1; predicted
TRHR (Thyrotropin-releasing hormone receptor): listed by NicheNet v1; predicted
UTS2R (Urotensin-2 receptor): listed by NicheNet v1; predicted
VIPR2 (Vasoactive intestinal polypeptide receptor 2): listed by NicheNet v1; predicted
XCR1 (Chemokine XC receptor 1): listed by NicheNet v1; predicted